MNXR149842: UDP-N-acetyl-D-glucosamine:beta-D-mannosyl-glycoprotein 4-beta-N-acetyl-D-glucosaminyltransferase

Reaction: UDP + 4-(N-Acetyl-beta-D-glucosaminyl)-beta-D-mannosyl-R = UDP-N-acetyl-alpha-D-glucosamine + beta-D-Mannosyl-R
Not balanced or not checked.
Compounds:
- UDP (MNXM1102128; chebi:58223), C9H11N2O12P2, charge -3, SMILES O=C1C=CN([C@@H]2O[C@H](COP(=O)([O-])OP(=O)([O-])[O-])[C@@H](O)[C@H]2O)C(=O)N1
- 4-(N-Acetyl-beta-D-glucosaminyl)-beta-D-mannosyl-R (MNXM739006; keggC:C15544), C14H24NO11*, charge 0, SMILES [*]O[C@@H]1O[C@H](CO)[C@@H](O[C@@H]2O[C@H](CO)[C@@H](O)[C@H](O)[C@H]2NC(C)=O)[C@H](O)[C@@H]1O
- UDP-N-acetyl-alpha-D-glucosamine (MNXM1104529; chebi:57705), C17H25N3O17P2, charge -2, SMILES CC(=O)N[C@H]1[C@@H](OP(=O)([O-])OP(=O)([O-])OC[C@H]2O[C@@H](N3C=CC(=O)NC3=O)[C@H](O)[C@@H]2O)O[C@H](CO)[C@@H](O)[C@@H]1O
- beta-D-Mannosyl-R (MNXM736151; seedM:cpd03009), C6H11O6*, charge 0, SMILES [*]O[C@@H]1O[C@H](CO)[C@@H](O)[C@H](O)[C@@H]1O
EC numbers: 2.4.1.144 (beta-1,4-mannosyl-glycoprotein 4-beta-N-acetylglucosaminyltransferase)

The same reaction in each source database:
- ModelSEED rxn07223 (UDP-N-acetyl-D-glucosamine:beta-D-mannosyl-glycoprotein 4-beta-N-acetyl-D-glucosaminyltransferase; 4-beta-N-acetyl-D-glucosaminyltransferase; R07259; UDP-N-acetyl-D-glucosamine:beta-D-mannosyl-glycoprotein): UDP-N-acetylglucosamine + beta-D-Mannosyl-R = UDP + 4-(N-Acetyl-beta-D-glucosaminyl)-beta-D-mannosyl-R
